Tetramethylphenylenediamine
Rattus norvegicus, Comparative Toxicogenomics Database, MeSH D013772

Tetramethylphenylenediamine results in increased activity of protein:
- Gpt (PMID 24418708)

Interactions in context:
- CAT protein results in decreased susceptibility to Tetramethylphenylenediamine (PMID 18221936)
- NQO1 protein results in decreased susceptibility to Tetramethylphenylenediamine (PMID 18221936)

Effects on cell and tissue processes:
- [Ascorbic Acid co-treated with Tetramethylphenylenediamine] inhibits the reaction [Antimycin A results in increased apoptotic DNA fragmentation], in Liver, Cell Line, Tumor (PMID 9828209)
